Automatic matches of the figure's words to Homo sapiens gene names (unchecked): SCFV, PC, APC, ICAM1
Automatic matches of the figure's words to Mus musculus gene names (unchecked): tm, pc, Apc

Caption: Endothelial targeting to boost endogenous antithrombotic and anti-inflammatory pathways. The endothelial protein C (PC) pathway, which centers on the membrane glycoproteins, thrombomodulin (TM) and endothelial protein C receptor (EPCR), is a critical regulator of inflammation, thrombosis, and vascular permeability. Infusion of soluble biotherapeutics, like soluble human TM (shTM) and recombinant human APC (rhAPC), suffers from poor PK and lack of interaction with key components of the endogenous system. Anchoring recombinant TM and/or EPCR to endothelial cell adhesion molecules, like PECAM-1 and ICAM-1, localizes therapeutic action to the surface membrane and may exert superior effects through restoration of natural anticoagulant effects and signaling through protease-activated receptors (PARs). For these purposes, scFv fusion protein biotherapeutics may be preferable to large monoclonal antibody (mAb)-protein complexes, which can crosslink CAMs and induce endosomal uptake and endothelial disruption.
Paper: Targeting therapeutics to endothelium: are we there yet?. Raisa Yu Kiseleva, et al. Drug Deliv Transl Res. 2018 Aug;8(4):883-902. PMC6025455, F4
Pathway figure: Endothelial targeting to boost endogenous antithrombotic and anti-inflammatory pathways
